Left side:
- S-hexadecanoyl-N-acetylcysteamine [S-palmitoyl-N-acetylcysteamine]: CHEBI:233601; formula C20H39NO2S, charge 0; SMILES CCCCCCCCCCCCCCCC(=O)SCCNC(C)=O
- H2O [water]: CHEBI:15377; formula H2O, charge 0; SMILES O
Right side:
- N-acetylcysteamine: CHEBI:74410; formula C4H9NOS, charge 0; SMILES CC(=O)NCCS
- hexadecanoate: CHEBI:7896; formula C16H31O2, charge -1; SMILES CCCCCCCCCCCCCCCC(=O)[O-]
- H(+) [hydron]: CHEBI:15378; formula H, charge 1; SMILES [H+]
Reaction SMILES (left to right): CCCCCCCCCCCCCCCC(=O)SCCNC(C)=O.[H]O[H]>>CC(=O)NCCS.CCCCCCCCCCCCCCCC(=O)[O-].[H+]
Status: approved, chemically balanced.

Enzymes curated in Swiss-Prot (12 proteins, 7 organisms):
- Homo sapiens (Human): PPT1, Palmitoyl-protein thioesterase 1 (P50897; experimental; PMID:12855696); PPT2, Lysosomal thioesterase PPT2 (Q9UMR5; experimental; PMID:12855696)
- Bos taurus (Bovine): PPT1, Palmitoyl-protein thioesterase 1 (P45478; by similarity); PPT2, Lysosomal thioesterase PPT2 (Q1JQA0; by similarity)
- Drosophila melanogaster (Fruit fly): Ppt2, Lysosomal thioesterase PPT2 homolog (Q9VKH6; by similarity)
- Macaca fascicularis (Crab-eating macaque) (Cynomolgus monkey): PPT1, Palmitoyl-protein thioesterase 1 (Q8HXW6; by similarity)
- Mus musculus (Mouse): Ppt2, Lysosomal thioesterase PPT2 (O35448; by similarity); Ppt1, Palmitoyl-protein thioesterase 1 (O88531; by similarity)
- Rattus norvegicus (Rat): Ppt2, Lysosomal thioesterase PPT2 (O70489; by similarity); Ppt1, Palmitoyl-protein thioesterase 1 (P45479; by similarity)
- Xenopus laevis (African clawed frog): ppt2-b, Lysosomal thioesterase PPT2-B (Q6GNY7; by similarity); ppt2-a, Lysosomal thioesterase PPT2-A (Q6PCJ9; by similarity)

Literature: PMID:12855696

These participants make up RHEA:84099: S-hexadecanoyl-N-acetylcysteamine + H2O = N-acetylcysteamine + hexadecanoate + H(+)
Specific form of: a thioester + H2O = a thiol + a carboxylate + H(+) (RHEA:82919)
